Type: metabolite

Targets:
- Proton-coupled Amino acid Transporter 1 [SLC36A1] (inhibitor, inhibition, non-selective; pKi 3.0; human; PMID 16126914)
- Proton-coupled Amino acid Transporter 2 [SLC36A2] (inhibitor, inhibition, non-selective; pIC50 2.8; human; PMID 20691150)

Ligand: 5-hydroxy-L-tryptophan